Organism: Mus musculus
Source: CORUM
Purification: affinity chromatography technologies
Reference: PMID 11532953

Subunits (2):
- Smarca5 (SNF2 related chromatin remodeling ATPase 5): SWI/SNF-related matrix-associated actin-dependent regulator of chromatin subfamily A member 5
- Baz2a (bromodomain adjacent to zinc finger domain, 2A): Bromodomain adjacent to zinc finger domain protein 2A 

Complex: Nucleolar remodeling complex (NoRC complex)
NoRC induces nucleosome sliding in an ATP- and histone H4 tail-dependent fashion. This complex may serve a role in the regulation of the rDNA locus.
Functions: DNA topological change; rRNA transcription; chromosome organization; nucleus
